EC 3.1.1.36: limonin-D-ring-lactonase (BRENDA)
Reaction: limonoate D-ring-lactone + 2 H2O = limonoate
Class: Hydrolases > Acting on ester bonds > Carboxylic-ester hydrolases
Synonyms: lactonase, limonin-D-ring, limonin-D-ring-lactone hydrolase, limonin lactone hydrolase, LDRLase, LDLH

Maier, V.P.; Hasegawa, S.; Hera, E. Limonin D-ring-lactone hydrolase. A new enzyme from Citrus seeds (1969), Phytochemistry, 8, 405-407.
Organisms: Citrus sinensis
Substrates and products: limonin <=> limonoate-A-ring-lactone + H2O; limonoate <=> limonoate-D-ring-lactone + H2O; limonoate-A-ring-lactone + H2O <=> limonin; limonoate-D-ring-lactone + H2O <=> limonoate
Source tissue: seed
pH optimum: 6; 8 (hydrolysis of limonoate A-ring lactone)
Storage: lyophilized

Hasegawa, S. Metabolism of limonoids. Limonin D-ring lactone hydrolase activity in Pseudomonas (1976), J. Agric. Food Chem., 24, 24-26.
Organisms: Citrus sinensis, Pseudomonas sp., Pseudomonas sp. 321-18
Protein: grapefruit [Citrus sinensis]; 321-18 [Pseudomonas sp., Pseudomonas sp. 321-18]
Substrates and products: ichangin + H2O -> ? [Pseudomonas sp., Citrus sinensis]; limonin <=> limonoate-A-ring-lactone + H2O [Pseudomonas sp., Citrus sinensis, Pseudomonas sp. 321-18]; limonoate <=> limonoate-D-ring-lactone + H2O [Pseudomonas sp., Citrus sinensis, Pseudomonas sp. 321-18]; limonoate-A-ring-lactone + H2O -> limonin [Pseudomonas sp., Pseudomonas sp. 321-18]; limonoate-A-ring-lactone + H2O <=> limonin [Citrus sinensis]; limonoate-D-ring-lactone + H2O <=> limonoate [Pseudomonas sp., Citrus sinensis, Pseudomonas sp. 321-18]; nomilin -> nomilinoate A-ring lactone + H2O [Pseudomonas sp., Citrus sinensis, Pseudomonas sp. 321-18]; obacunone + H2O -> ? [Pseudomonas sp., Citrus sinensis]
Source tissue: seed [Citrus sinensis]
pH optimum: 6 (lactonization of limonin) [Pseudomonas sp., Citrus sinensis]; 8 (hydrolysis of limonoate A-ring lactone) [Pseudomonas sp., Citrus sinensis]
Thermal stability: 53 °C (5 min, 50% loss of activity) [Pseudomonas sp.]; 100 °C (5 min, 70% loss of activity) [Citrus sinensis]

Hasegawa, S.; Patel, M.N.; Snyder, R.C. Reduction of bitterness in navel orange juicse serum with bacterial cells immobilized in acrylamide gels (1982), J. Agric. Food Chem., 30, 509-511.
Organisms: Arthrobacter globiformis
Substrates and products: limonin -> limonoate-A-ring-lactone + H2O; limonoate-D-ring-lactone + H2O -> limonoate

Hasegawa, S.; Pelton, V.A. Reduction of nomilin bitterness in Citrus juices and juice serum with Arthrobacter globiformis cells immobilized in acrylamide gel (1983), J. Agric. Food Chem., 31, 178-180.
Organisms: Arthrobacter globiformis
Substrates and products: nomilin -> nomilinoate A-ring lactone + H2O

Merino, M.T.; Humanes, L.; Lopez-Ruiz, A.; Roldan, J.M. High-performance liquid chromatography quantitation of limonin D-ring lactone hydrolase and limonoate dehydrogenase activities (1997), J. Chromatogr. A, 760, 173-178.
Organisms: Citrus sinensis
Substrates and products: limonin -> limonoate-A-ring-lactone + H2O
Source tissue: seed

Breksa, A.P.; Manners, G.D. Determination of limonin D-ring lactone hydrolase activity by solid phase extraction with indirect fluorescence detection (2004), J. Agric. Food Chem., 52, 3772-3775.
Organisms: Citrus sinensis
Protein: Valencia orange
Substrates and products: limonin <=> limonoate-A-ring-lactone + H2O
Inhibitors (-): EDTA
Specific activity: fluorescence assay method for purified and crude enzyme preparations; 2.6 µmol/min/mg (pH 8.0, 30°C)
Source tissue: seed
Names used: LDLH

Kumar, S.; Kumar, R.; Sharma, P.; Pal, A. Purification and characterization of limonoate-D-ring lactone hydrolase from kinnow fruits grown in Punjab, India (2018), J. Environ. Biol., 39, 175-181 .
Organisms: Citrus nobilis x Citrus deliciosa
Substrates and products: limonoate -> limonoate D-ring-lactone + H2O
Inhibitors (-): 1,2-cyclohexylenedinitrilotetraacetic acid (20 mM, 40% inhibition); Bromelain; EDTA (20 mM, 58% inhibition); L-glutamate (20 mM, 40% inhibition); not inhibitory: papain, pepsin, histidine and DL-malic acid; sodium hexametaphosphate (20 mM, 41% inhibition)
Specific activity: 566 µmol/min/mg (pH 8.0, 37°C)
Source tissue: seed
Subunits: pentamer (5 * 45000, SDS-PAGE)
Molecular weight: 224000 Da (gel filtration); 250000 Da (PAGE)
Purification: from seed